Reaction: L-dopa + O2 = L-dopaquinone + H2O
Not balanced or not checked.

The same reaction in each source database:
- ModelSEED: O2 + L-Dopa = H2O + Dopaquinone

Names: L-dopa oxidase; RXN-13061.c
EC numbers: 1.10.3.-
Source identifiers: ModelSEED rxn23352
MetaNetX MNXR176581
